ALDH3A2 (Homo sapiens): relations recorded in Recon X
The pairs below are inferred automatically from reactions and complexes. Any citations are for those, not for the pair itself.

ALDH3A2 catalyses a step that follows the step catalysed by ABCD1 [PMID 9866202, 10521434, 14598172, 16489927]; ACAA1 [PMID 3597357, 4062874, 10453733, 10502673, 11047755]; ACAA2 [PMID 3597357, 4062874, 10453733, 10502673, 11047755, 12654921 and 2 more]; ACADM [PMID 12654921, 20195903, 20490924]; ACO1 [PMID 9866202, 10419470, 10521434, 16489927, 17244191, 17244192]; ACO2 [PMID 9866202, 10419470, 10521434, 16489927, 17244191, 17244192]; ACSL1 [PMID 9784915, 9799565, 9862787, 11368003]; ACSL3 [PMID 9784915, 9799565, 9862787, 11368003]; ACSL4 [PMID 9784915, 9799565, 9862787, 11368003]; ACSL5 [PMID 9784915, 9799565, 9862787, 11368003]; ADH1A [PMID 2296157, 6487654, 9823300, 11762128, 12071861, 12592711 and 2 more]; ADH1B [PMID 2296157, 3161078, 6487654, 9823300, 11762128, 12071861 and 4 more]; ADH1C [PMID 2296157, 6487654, 9823300, 11762128, 12071861, 12592711 and 2 more]; ADH4 [PMID 2296157, 6487654, 9823300, 11762128, 12071861, 12592711 and 2 more]; ADH5 [PMID 2296157, 6487654, 9823300, 11762128, 12071861, 12592711 and 2 more]; ADH6 [PMID 2296157, 6487654, 9823300, 11762128, 12071861, 12592711 and 2 more]; ADH7 [PMID 2296157, 6487654, 9823300, 11762128, 12071861, 12592711 and 2 more]; ADHFE1 [PMID 2296157, 6487654, 9823300, 11762128, 12071861, 12592711 and 2 more]; AKR1A1 [PMID 11003211, 12616643, 14576493, 19382904, 19382905]; AKR7A2 [PMID 2296157, 6487654, 9823300, 12071861, 15987839]; ALDH1A3 [PMID 2396980, 3578517, 5498429, 9160046, 12616643, 15843442]; ALDH3A1 [PMID 2396980, 3578517, 5498429, 9160046, 12616643, 15843442]; ALDH3B1 [PMID 2396980, 3578517, 5498429, 9160046, 12616643, 15843442]; ALDH3B2 [PMID 2396980, 3578517, 5498429, 9160046, 12616643, 15843442]; ALDOB [PMID 2996495, 6284103, 6298387, 11434452].
ALDH3A2 catalyses a step that follows the step catalysed by ALDOC [PMID 2996495, 6284103, 6298387, 11434452]; AOC1 [PMID 2071588, 8920635, 9653080, 9884322, 9924972, 10344773 and 4 more]; AOC2 [PMID 4156831, 8920635, 9653080, 9884322, 9924972, 15035803 and 3 more]; AOC3 [PMID 4156831, 8920635, 9653080, 9884322, 9924972, 12586697 and 4 more]; CFAP410 [PMID 340460, 2115809, 2923620, 3338458, 8401296, 8549872 and 7 more]; COX4I1 [PMID 10453733, 10869362, 11047755, 12241082]; COX4I2 [PMID 10453733, 10869362, 11047755, 12241082]; COX5A [PMID 10453733, 10869362, 11047755, 12241082]; COX5B [PMID 10453733, 10869362, 11047755, 12241082]; COX6A1 [PMID 10453733, 10869362, 11047755, 12241082]; COX6A2 [PMID 10453733, 10869362, 11047755, 12241082]; COX6B1 [PMID 10453733, 10869362, 11047755, 12241082]; COX6B2 [PMID 10453733, 10869362, 11047755, 12241082]; COX6C [PMID 10453733, 10869362, 11047755, 12241082]; COX7A1 [PMID 10453733, 10869362, 11047755, 12241082]; COX7A2 [PMID 10453733, 10869362, 11047755, 12241082]; COX7A2L [PMID 10453733, 10869362, 11047755, 12241082]; COX7B [PMID 10453733, 10869362, 11047755, 12241082]; COX7B2 [PMID 10453733, 10869362, 11047755, 12241082]; COX7C [PMID 10453733, 10869362, 11047755, 12241082]; COX8A [PMID 10453733, 10869362, 11047755, 12241082]; COX8C [PMID 10453733, 10869362, 11047755, 12241082]; CROT [PMID 4452359, 6137188, 7567999, 7834997, 8962082, 11750882]; CYC1 [PMID 10453733, 11047755]; CYP2E1 [PMID 8627510, 10620320, 12616643, 17084996, 17084997].
ALDH3A2 catalyses a step that follows the step catalysed by DHODH [PMID 9693067, 10453733, 10727948, 11047755]; ECHS1 [PMID 12654921, 20195903, 20490924]; ECI1 [PMID 7775433, 11356164, 12654921]; ECI2 [PMID 7775433, 11356164, 12654921]; ENTPD1 [PMID 3081514, 10453733, 11047755]; ENTPD3 [PMID 3081514, 10453733, 11047755]; ENTPD8 [PMID 3081514, 10453733, 11047755]; ETFDH [PMID 10444348, 10453733, 11047755, 12049629]; FASN [PMID 5487878, 6338006, 6379302, 8155713, 9538213, 11182138]; GPT [PMID 9866202, 10521434, 16489927]; GPT2 [PMID 9866202, 10521434, 16489927]; HADH [PMID 12654921, 20195903, 20490924]; HADHB [PMID 3597357, 4062874, 10453733, 10502673, 11047755]; IDH1 [PMID 9866202, 10521434, 16489927]; IDH2 [PMID 8187868, 9866202, 10521434, 12234803, 16489927]; IREB2 [PMID 9866202, 10419470, 10521434, 16489927, 17244191, 17244192]; LEFTY1 [PMID 3597357, 9214289, 10453733, 11047755]; MAOA [PMID 3996536, 4156831, 8920635, 9653080, 9884322, 9924972 and 5 more]; MAOB [PMID 3996536, 4156831, 8920635, 9653080, 9884322, 9924972 and 5 more]; MARK1 [PMID 340460, 2115809, 2923620, 3338458, 8401296, 8549872 and 7 more]; MECR [PMID 4452359, 6137188, 7567999, 7834997, 8962082, 11750882]; MYO5B [PMID 3597357, 4062874, 10453733, 10502673, 11047755]; NDUFA1 [PMID 7180843, 10453733, 11047755, 19185523, 19185524]; NDUFA10 [PMID 7180843, 10453733, 11047755, 19185523, 19185524]; NDUFA11 [PMID 7180843, 10453733, 11047755, 19185523, 19185524].
ALDH3A2 catalyses a step that follows the step catalysed by NDUFA12 [PMID 7180843, 10453733, 11047755, 19185523, 19185524]; NDUFA13 [PMID 7180843, 10453733, 11047755, 19185523, 19185524]; NDUFA2 [PMID 7180843, 10453733, 11047755, 19185523, 19185524]; NDUFA3 [PMID 7180843, 10453733, 11047755, 19185523, 19185524]; NDUFA4 [PMID 7180843, 10453733, 11047755, 19185523, 19185524]; NDUFA5 [PMID 7180843, 10453733, 11047755, 19185523, 19185524]; NDUFA6 [PMID 7180843, 10453733, 11047755, 19185523, 19185524]; NDUFA7 [PMID 7180843, 10453733, 11047755, 19185523, 19185524]; NDUFA8 [PMID 7180843, 10453733, 11047755, 19185523, 19185524]; NDUFA9 [PMID 7180843, 10453733, 11047755, 19185523, 19185524]; NDUFAB1 [PMID 7180843, 10453733, 11047755, 19185523, 19185524]; NDUFB1 [PMID 7180843, 10453733, 11047755, 19185523, 19185524]; NDUFB10 [PMID 7180843, 10453733, 11047755, 19185523, 19185524]; NDUFB2 [PMID 7180843, 10453733, 11047755, 19185523, 19185524]; NDUFB3 [PMID 7180843, 10453733, 11047755, 19185523, 19185524]; NDUFB4 [PMID 7180843, 10453733, 11047755, 19185523, 19185524]; NDUFB5 [PMID 7180843, 10453733, 11047755, 19185523, 19185524]; NDUFB6 [PMID 7180843, 10453733, 11047755, 19185523, 19185524]; NDUFB7 [PMID 7180843, 10453733, 11047755, 19185523, 19185524]; NDUFB8 [PMID 7180843, 10453733, 11047755, 19185523, 19185524]; NDUFB9 [PMID 7180843, 10453733, 11047755, 19185523, 19185524]; NDUFC1 [PMID 7180843, 10453733, 11047755, 19185523, 19185524]; NDUFC2 [PMID 7180843, 10453733, 11047755, 19185523, 19185524]; NDUFS1 [PMID 7180843, 10453733, 11047755, 19185523, 19185524]; NDUFS2 [PMID 7180843, 10453733, 11047755, 19185523, 19185524].
ALDH3A2 catalyses a step that follows the step catalysed by NDUFS3 [PMID 7180843, 10453733, 11047755, 19185523, 19185524]; NDUFS4 [PMID 7180843, 10453733, 11047755, 19185523, 19185524]; NDUFS5 [PMID 7180843, 10453733, 11047755, 19185523, 19185524]; NDUFS6 [PMID 7180843, 10453733, 11047755, 19185523, 19185524]; NDUFS7 [PMID 7180843, 10453733, 11047755, 19185523, 19185524]; NDUFS8 [PMID 7180843, 10453733, 11047755, 19185523, 19185524]; NDUFV1 [PMID 7180843, 10453733, 11047755, 19185523, 19185524]; NDUFV2 [PMID 7180843, 10453733, 11047755, 19185523, 19185524]; NDUFV3 [PMID 7180843, 10453733, 11047755, 19185523, 19185524]; PANK1 [PMID 1121274, 1679347, 3194209, 6378901, 8241273, 12654921]; PANK2 [PMID 1121274, 1679347, 3194209, 6378901, 8241273, 12654921]; PANK3 [PMID 1121274, 1679347, 3194209, 6378901, 8241273, 12654921]; PANK4 [PMID 1121274, 1679347, 3194209, 6378901, 8241273, 12654921]; PECR [PMID 4452359, 6137188, 7567999, 7834997, 8962082, 11750882]; PFKL [PMID 340460, 2115809, 2923620, 3338458, 8401296, 8549872 and 7 more]; PFKM [PMID 340460, 2115809, 2923620, 3338458, 8401296, 8549872 and 7 more]; PFKP [PMID 340460, 2115809, 2923620, 3338458, 8401296, 8549872 and 7 more]; PHYH [PMID 8144536, 8954107, 9326940, 11356164, 11591435]; PTGR3 [PMID 2296157, 6487654, 9823300, 11762128, 12071861, 12592711 and 2 more]; PYCR1 [PMID 3597357, 9214289, 10453733, 11047755]; PYCR2 [PMID 3597357, 9214289, 10453733, 11047755]; PYCR3 [PMID 3597357, 9214289, 10453733, 11047755]; QDPR [PMID 9866202, 10521434, 15263083, 16489927, 16511074]; SLC25A21 [PMID 2160277, 11083877]; SLC27A2 [PMID 9784915, 9799565, 9862787, 11368003].
ALDH3A2 catalyses a step that follows the step catalysed by TUBA8 [PMID 7775433, 11356164, 12654921]; TUSC3 [PMID 7180843, 10453733, 11047755, 19185523, 19185524]; UQCR10 [PMID 10453733, 11047755]; UQCR11 [PMID 10453733, 11047755]; UQCRB [PMID 10453733, 11047755]; UQCRC1 [PMID 10453733, 11047755]; UQCRC2 [PMID 10453733, 11047755]; UQCRFS1 [PMID 10453733, 11047755]; UQCRH [PMID 10453733, 11047755]; UQCRQ [PMID 10453733, 11047755].
ALDH3A2 catalyses a step that precedes the step catalysed by AACS [PMID 10843999, 12616643, 12623130]; ABCD1 [PMID 9866202, 10521434, 14598172, 16489927]; ACAA1 [PMID 3597357, 4062874, 10453733, 10502673, 11047755]; ACAA2 [PMID 3597357, 4062874, 10453733, 10502673, 11047755, 12654921 and 2 more]; ACADM [PMID 1730577, 1912723, 7318031, 12654921, 20195903, 20490924]; ACO1 [PMID 9866202, 10419470, 10521434, 16489927, 17244191, 17244192]; ACO2 [PMID 9866202, 10419470, 10521434, 16489927, 17244191, 17244192]; ACSL1 [PMID 8528251, 9133646, 9784915, 9799565, 9829906, 9862787 and 8 more]; ACSL3 [PMID 8528251, 9133646, 9784915, 9799565, 9829906, 9862787 and 9 more]; ACSL4 [PMID 8528251, 9133646, 9784915, 9799565, 9829906, 9862787 and 6 more]; ACSL5 [PMID 8528251, 9133646, 9784915, 9799565, 9829906, 9862787 and 8 more]; ACSS2 [PMID 10843999, 12616643, 12623130]; ACY1 [PMID 9518469, 12616643]; ACY3 [PMID 8252036, 10837925, 12616643]; AQP9 [PMID 2296157, 6487654, 9733774, 12096044, 15987839, 16126913]; CANT1 [PMID 12234496, 12600208, 15652174, 16752921, 17095758]; CFAP410 [PMID 340460, 2115809, 2923620, 3338458, 8401296, 8549872 and 7 more]; COX4I1 [PMID 10453733, 10869362, 11047755, 12241082]; COX4I2 [PMID 10453733, 10869362, 11047755, 12241082]; COX5A [PMID 10453733, 10869362, 11047755, 12241082]; COX5B [PMID 10453733, 10869362, 11047755, 12241082]; COX6A1 [PMID 10453733, 10869362, 11047755, 12241082]; COX6A2 [PMID 10453733, 10869362, 11047755, 12241082]; COX6B1 [PMID 10453733, 10869362, 11047755, 12241082]; COX6B2 [PMID 10453733, 10869362, 11047755, 12241082].
ALDH3A2 catalyses a step that precedes the step catalysed by COX6C [PMID 10453733, 10869362, 11047755, 12241082]; COX7A1 [PMID 10453733, 10869362, 11047755, 12241082]; COX7A2 [PMID 10453733, 10869362, 11047755, 12241082]; COX7A2L [PMID 10453733, 10869362, 11047755, 12241082]; COX7B [PMID 10453733, 10869362, 11047755, 12241082]; COX7B2 [PMID 10453733, 10869362, 11047755, 12241082]; COX7C [PMID 10453733, 10869362, 11047755, 12241082]; COX8A [PMID 10453733, 10869362, 11047755, 12241082]; COX8C [PMID 10453733, 10869362, 11047755, 12241082]; CROT [PMID 4452359, 6137188, 7567999, 7834997, 8962082, 11750882]; CYB5D1 [PMID 2296157, 6487654, 15987839, 18831974]; CYC1 [PMID 10453733, 11047755]; DHODH [PMID 9693067, 10453733, 10727948, 11047755]; ECHS1 [PMID 1730577, 1912723, 7318031, 12654921, 20195903, 20490924]; ECI1 [PMID 7775433, 11356164, 12654921]; ECI2 [PMID 7775433, 11356164, 12654921]; ENTPD1 [PMID 3081514, 10453733, 11047755]; ENTPD3 [PMID 3081514, 10453733, 11047755]; ENTPD8 [PMID 3081514, 10453733, 11047755]; ETFDH [PMID 10444348, 10453733, 11047755, 12049629]; FAM227B [PMID 448355, 487087, 12586697]; FASN [PMID 5487878, 6338006, 6379302, 8155713, 9538213, 11182138]; GALK1 [PMID 448355, 487087, 12586697]; GPT [PMID 9866202, 10521434, 16489927]; GPT2 [PMID 9866202, 10521434, 16489927].
ALDH3A2 catalyses a step that precedes the step catalysed by HACL1 [PMID 8144536, 10468558, 11356164, 11591435]; HADH [PMID 12654921, 20195903, 20490924]; HADHB [PMID 3597357, 4062874, 10453733, 10502673, 11047755]; IDH1 [PMID 9866202, 10521434, 16489927]; IDH2 [PMID 8187868, 9866202, 10521434, 12234803, 16489927]; IDH3A [PMID 9866202, 10521434, 10601238, 14555658, 16489927]; IDH3B [PMID 9866202, 10521434, 10601238, 14555658, 16489927]; IDH3G [PMID 9866202, 10521434, 10601238, 14555658, 16489927]; IREB2 [PMID 9866202, 10419470, 10521434, 16489927, 17244191, 17244192]; LDHA [PMID 2296157, 2440048, 6487654, 11377399, 15240094, 15987839]; LDHAL6A [PMID 2296157, 2440048, 6487654, 11377399, 15240094, 15987839]; LDHAL6B [PMID 2296157, 2440048, 6487654, 11377399, 15240094, 15987839]; LDHB [PMID 2296157, 2440048, 6487654, 11377399, 15240094, 15987839]; LDHD [PMID 2296157, 6487654, 11955284, 12127981, 15987839]; LEFTY1 [PMID 3597357, 9214289, 10453733, 11047755]; MARK1 [PMID 340460, 2115809, 2923620, 3338458, 8401296, 8549872 and 7 more]; MECR [PMID 4452359, 6137188, 7567999, 7834997, 8962082, 11750882]; MYO5B [PMID 3597357, 4062874, 10453733, 10502673, 11047755]; NDUFA1 [PMID 7180843, 10453733, 11047755, 19185523, 19185524]; NDUFA10 [PMID 7180843, 10453733, 11047755, 19185523, 19185524]; NDUFA11 [PMID 7180843, 10453733, 11047755, 19185523, 19185524]; NDUFA12 [PMID 7180843, 10453733, 11047755, 19185523, 19185524]; NDUFA13 [PMID 7180843, 10453733, 11047755, 19185523, 19185524]; NDUFA2 [PMID 7180843, 10453733, 11047755, 19185523, 19185524]; NDUFA3 [PMID 7180843, 10453733, 11047755, 19185523, 19185524].
ALDH3A2 catalyses a step that precedes the step catalysed by NDUFA4 [PMID 7180843, 10453733, 11047755, 19185523, 19185524]; NDUFA5 [PMID 7180843, 10453733, 11047755, 19185523, 19185524]; NDUFA6 [PMID 7180843, 10453733, 11047755, 19185523, 19185524]; NDUFA7 [PMID 7180843, 10453733, 11047755, 19185523, 19185524]; NDUFA8 [PMID 7180843, 10453733, 11047755, 19185523, 19185524]; NDUFA9 [PMID 7180843, 10453733, 11047755, 19185523, 19185524]; NDUFAB1 [PMID 7180843, 10453733, 11047755, 19185523, 19185524]; NDUFB1 [PMID 7180843, 10453733, 11047755, 19185523, 19185524]; NDUFB10 [PMID 7180843, 10453733, 11047755, 19185523, 19185524]; NDUFB2 [PMID 7180843, 10453733, 11047755, 19185523, 19185524]; NDUFB3 [PMID 7180843, 10453733, 11047755, 19185523, 19185524]; NDUFB4 [PMID 7180843, 10453733, 11047755, 19185523, 19185524]; NDUFB5 [PMID 7180843, 10453733, 11047755, 19185523, 19185524]; NDUFB6 [PMID 7180843, 10453733, 11047755, 19185523, 19185524]; NDUFB7 [PMID 7180843, 10453733, 11047755, 19185523, 19185524]; NDUFB8 [PMID 7180843, 10453733, 11047755, 19185523, 19185524]; NDUFB9 [PMID 7180843, 10453733, 11047755, 19185523, 19185524]; NDUFC1 [PMID 7180843, 10453733, 11047755, 19185523, 19185524]; NDUFC2 [PMID 7180843, 10453733, 11047755, 19185523, 19185524]; NDUFS1 [PMID 7180843, 10453733, 11047755, 19185523, 19185524]; NDUFS2 [PMID 7180843, 10453733, 11047755, 19185523, 19185524]; NDUFS3 [PMID 7180843, 10453733, 11047755, 19185523, 19185524]; NDUFS4 [PMID 7180843, 10453733, 11047755, 19185523, 19185524]; NDUFS5 [PMID 7180843, 10453733, 11047755, 19185523, 19185524]; NDUFS6 [PMID 7180843, 10453733, 11047755, 19185523, 19185524].
ALDH3A2 catalyses a step that precedes the step catalysed by NDUFS7 [PMID 7180843, 10453733, 11047755, 19185523, 19185524]; NDUFS8 [PMID 7180843, 10453733, 11047755, 19185523, 19185524]; NDUFV1 [PMID 7180843, 10453733, 11047755, 19185523, 19185524]; NDUFV2 [PMID 7180843, 10453733, 11047755, 19185523, 19185524]; NDUFV3 [PMID 7180843, 10453733, 11047755, 19185523, 19185524]; PANK1 [PMID 1121274, 1679347, 3194209, 6378901, 8241273, 12654921]; PANK2 [PMID 1121274, 1679347, 3194209, 6378901, 8241273, 12654921]; PANK3 [PMID 1121274, 1679347, 3194209, 6378901, 8241273, 12654921]; PANK4 [PMID 1121274, 1679347, 3194209, 6378901, 8241273, 12654921]; PECR [PMID 4452359, 6137188, 7567999, 7834997, 8962082, 11750882]; PFKL [PMID 340460, 2115809, 2923620, 3338458, 8401296, 8549872 and 7 more]; PFKM [PMID 340460, 2115809, 2923620, 3338458, 8401296, 8549872 and 7 more]; PFKP [PMID 340460, 2115809, 2923620, 3338458, 8401296, 8549872 and 7 more]; PYCR1 [PMID 3597357, 9214289, 10453733, 11047755]; PYCR2 [PMID 3597357, 9214289, 10453733, 11047755]; PYCR3 [PMID 3597357, 9214289, 10453733, 11047755]; QDPR [PMID 9866202, 10521434, 15263083, 16489927, 16511074]; SLC16A3 [PMID 2296157, 6487654, 7835905, 8476015, 9425115, 9508842 and 9 more]; SLC16A7 [PMID 2296157, 6487654, 7835905, 8476015, 9425115, 9508842 and 9 more]; SLC16A8 [PMID 2296157, 6487654, 7835905, 8476015, 9425115, 9508842 and 9 more]; SLC25A21 [PMID 2160277, 11083877]; SLC27A2 [PMID 1591235, 8144536, 8528251, 9133646, 9662422, 9784915 and 10 more]; SLC32A1 [PMID 12586697, 12750892, 15383652]; SLC7A9 [PMID 2296157, 6487654, 12616643, 12739169, 15987839]; TUBA8 [PMID 7775433, 11356164, 12654921].
ALDH3A2 catalyses a step that precedes the step catalysed by TUSC3 [PMID 7180843, 10453733, 11047755, 19185523, 19185524]; UEVLD [PMID 2296157, 2440048, 6487654, 11377399, 15240094, 15987839]; UQCR10 [PMID 10453733, 11047755]; UQCR11 [PMID 10453733, 11047755]; UQCRB [PMID 10453733, 11047755]; UQCRC1 [PMID 10453733, 11047755]; UQCRC2 [PMID 10453733, 11047755]; UQCRFS1 [PMID 10453733, 11047755]; UQCRH [PMID 10453733, 11047755]; UQCRQ [PMID 10453733, 11047755].
ALDH3A2 controls consumption of (R)-lactaldehyde [PMID 2296157, 6487654, 15987839]; (S)-lactaldehyde [PMID 2296157, 6487654, 15987839]; 2-hydroxyphytanoyl-CoA(4-) [PMID 8144536, 11356164, 11591435]; 20-oxoleukotriene B4(1-) [PMID 9799565, 9862787, 11368003]; 3-aminopropanal [PMID 12586697]; 3alpha,7alpha,12alpha-trihydroxy-5beta-cholestan-26-oic acid [PMID 1591235]; 3alpha,7alpha-dihydroxy-5beta-cholestan-26-al [PMID 8155713, 9538213, 11182138]; 3alpha,7alpha-dihydroxy-5beta-cholestan-26-oic acid [PMID 8155713, 9538213, 11182138]; 4-acetamidobutanal; D-glucurono-6,3-lactone [PMID 3779687]; IDP(3-) [PMID 15652174, 16752921, 17095758]; ITP(3-) [PMID 15652174, 16752921, 17095758]; L-2-aminoadipate(1-) [PMID 2160277]; L-allysine [PMID 2160277]; acetaldehyde [PMID 12616643]; acetoacetyl-[acp] [PMID 4452359, 6137188, 7567999, 7834997, 8962082, 11750882]; decanoyl-CoA(4-) [PMID 12654921]; ferricytochrome c [PMID 10453733, 11047755]; glycolaldehyde [PMID 11434452]; imidazole-4-acetaldehyde [PMID 2071588]; indol-3-ylacetaldehyde [PMID 9884322, 18983992, 18983993]; isocitrate(3-) [PMID 9866202, 10521434, 16489927]; oxalatosuccinate(3-) [PMID 9866202, 10521434, 16489927]; perillyl aldehyde; pristanal [PMID 8528251, 9133646, 11306053, 11341778, 11591435, 17510064 and 1 more].
ALDH3A2 controls consumption of trans-dec-2-enoyl-CoA(4-) [PMID 12654921]; ubiquinol-10 [PMID 10453733, 11047755].
ALDH3A2 controls production of (R)-lactate [PMID 2296157, 6487654, 15987839]; (S)-lactate [PMID 2296157, 6487654, 15987839]; 20-oxoleukotriene B4(1-) [PMID 9799565, 9862787, 11368003]; 3alpha,7alpha,12alpha-trihydroxy-5beta-cholestan-26-oic acid [PMID 1591235]; 3alpha,7alpha-dihydroxy-5beta-cholestan-26-al [PMID 8155713, 9538213, 11182138]; 3alpha,7alpha-dihydroxy-5beta-cholestan-26-oic acid [PMID 8155713, 9538213, 11182138]; 4-acetamidobutanoate; D-glucarate(2-) [PMID 3779687]; IDP(3-) [PMID 15652174, 16752921, 17095758]; ITP(3-) [PMID 15652174, 16752921, 17095758]; L-2-aminoadipate(1-) [PMID 2160277]; L-allysine [PMID 2160277]; acetate [PMID 12616643]; acetoacetyl-[acp] [PMID 4452359, 6137188, 7567999, 7834997, 8962082, 11750882]; beta-alanine [PMID 12586697]; coenzyme Q10 [PMID 10453733, 11047755]; decanoyl-CoA(4-) [PMID 12654921]; ferrocytochrome c [PMID 10453733, 11047755]; formyl-CoA(4-) [PMID 8144536, 11356164, 11591435]; glycolate [PMID 11434452]; imidazol-4-ylacetate [PMID 2071588]; indole-3-acetate [PMID 9884322, 18983992, 18983993]; isocitrate(3-) [PMID 9866202, 10521434, 16489927]; oxalatosuccinate(3-) [PMID 9866202, 10521434, 16489927]; perillic acid.
ALDH3A2 controls production of pristanic acid [PMID 8144536, 8528251, 11356164, 11591435]; sebacic acid; trans-dec-2-enoyl-CoA(4-) [PMID 12654921]; volemitol [PMID 15060085].
ALDH3A2 is in a complex with ADH1A; ADH1B; ADH1C; ADH4; ADH5; ADH6; ADH7; HACL1.